SOX30 (Homo sapiens): relations recorded in Comparative Toxicogenomics Database
Pathway Commons computed the links between genes from records about chemicals. Many just mean that two genes share a chemical or a treatment in the cited papers.

SOX30 controls expression of TP53.
SOX30 is affected by 17beta-estradiol [PMID 31614463]; 2,2',4,4'-Tetrabromodiphenyl ether [PMID 19095052]; 5-aza-2'-deoxycytidine [PMID 24810894, 25435374]; Arsenic Trioxide [PMID 15761015]; N(alpha)-methyl-L-tryptophan [PMID 31054353]; Resveratrol [PMID 23557933]; S-(1,2-dichlorovinyl)-L-cysteine [PMID 35811015]; atrazine [PMID 22378314]; benzo[a]pyrene [PMID 27901495]; deguelin [PMID 19861542]; lipopolysaccharide [PMID 35811015]; quercetin [PMID 21632981]; valproic acid [PMID 29154799].